Organism: Mus musculus
Source: PhosphoSitePlus regulatory sites

Modified sites with a known effect (1):
- K626 acetylation: RNLLLNGkSYPTKVR | function: molecular association, regulation | process: transcription, induced | protein binding: POLR2A (induced) | note: Pax5 transcription | PMID 17671180

Protein: Mta1 (metastasis associated 1)
Protein type: Motility/polarity/chemotaxis; Nuclear receptor co-regulator; Transcription, coactivator/corepressor
UniProt: Q8K4B0
